EC 3.1.6.1: arylsulfatase (type I) (BRENDA) (part 1 of 5)
Reaction: an aryl sulfate + H2O = a phenol + sulfate
Class: Hydrolases > Acting on ester bonds > Sulfuric-ester hydrolases
Synonyms: estrogen sulfatase, 4-methylumbelliferyl sulfatase, sulfatase, arylsulfohydrolase, p-nitrophenyl sulfatase, phenylsulfatase, arylsulfatase, phenolsulfatase, nitrocatechol sulfatase, sulfatase, aryl-, ARS, arylsulfatase A, arylsulfate sulfohydrolase II, arylsulfatase III, arylsulfatase type VI, arylsulfatase Es-2, arylsulfatase B, arylsulfatase E, Aryl-sulfate sulphohydrolase, P70, ARSA, AS-A, arylsulphatase, AstA, AtsA, ARSB, arylsulphatase A, ARSE, PAS, arylsulfatase G, ASG, KIAA1001, ARS-A, ARS-B, arylsulfatase gene, ARSK, arylsulfatase K, arylsufatase B, arylsulfatase J, ary 423
KEGG pathways: Sphingolipid metabolism; Steroid hormone biosynthesis

Protein:
- Helix pomatia, Aspergillus oryzae, Klebsiella aerogenes, Klebsiella aerogenes W70, Chlamydomonas reinhardtii, Aspergillus phoenicis, Aspergillus phoenicis R-0638, Aspergillus usamii, Aspergillus usamii R-1031, Eimeria tenella, Gallus gallus, Ovis aries, Strongylocentrotus intermedius, Haliotis iris, Hemicentrotus pulcherrimus, Homo sapiens, Carpodesmia tamariscifolia, Pseudomonas aeruginosa, Rattus norvegicus, Sus scrofa, Sphingomonas sp., Littorina kurila, Bos taurus, Capra hircus, Pseudoalteromonas carrageenovora, Artemia salina, Coturnix japonica, Mus musculus, Crithidia fasciculata, Trypanosoma cruzi, Kluyveromyces lactis, uncultured soil bacterium [Toennes 1999, Sampson 1975, Rasburn 1973, Okamura 1976, De Hostos 1988, Sakurai 1980, Roy 1987, Farooqui 1987, Collett 1980, Moriya 1980, Clark 1988, Sasaki 1987, Droba 1986, Droba 1983, Shapira 1975, Knoess 1993, Beil 1995, Van der Pal 1991, Strobel 1990, Amoscato 1991, Chen 2005, Hummerjohann 2000, Dierks 1998, Kim 2004, Kusaikin 2006]
- further papers [Ferrante 2004, Kilic 2006, Lim 2004, Kim 2005, Tokheim 2005, Martino 2005, Matusiewicz 2005, Bhattacharyya 2007, Jean 2006, Droba 2007, Hanson 2006, Wu 2007, Adade 2007, Nino 2008, Olguin 2008, Frese 2008, Chatterjee 2009, Miksits 2010, Colle 2010, Dorboz 2009, Indraccolo 2009, Stawoska 2010, Kim 2011, Yuan 2016, Stressler 2018]
- further papers [Correia 2019, Chen 2019, Jain 2021]
- BL-21 strain; Escherichia coli, Escherichia coli BL-21 [Chen 2005]
- IFO 3046; Serratia marcescens [Murooka 1980]
- arylsulfatase Es-1; Streptomyces griseorubiginosus, Streptomyces griseorubiginosus S980-14 [Ueki 1995a]
- bifunctional beta-glucuronidase/aryl sulfatase; Helix pomatia [Grace 2006]
- isoform arylsulfatase B, in liver of Schistosoma-infected mouse; Mus musculus [Balbaa 2006]
- male ICR mice and Swiss mice; Mus musculus [Mitsunaga-Nakatsubo 2009]
- male adult Wistar rats; Rattus norvegicus [Mitsunaga-Nakatsubo 2009]
- marked derepression of enzyme in synthetic medium by addition of tyramine; Citrobacter braakii [Miura 2006]
- patients with cerebral palsy; Homo sapiens [Bognar 2006]
- rylsulfatase Es-2; Streptomyces sp., Streptomyces sp. T109-3 [Ueki 1995b]
- strain A, strain KB, strain K, strain A 1-5, strain No. 35 and strain S4-15; Aspergillus oryzae [Sakurai 1980]
- strain R-0827 and strain R-3523; Aspergillus awamori [Sakurai 1980]
- strain R-3631 and strain R-1210; Aspergillus inuii [Sakurai 1980]
- strain SH 10-1, strain SH 10-3, strain SH 21 and strain SH 10-6; Aspergillus sojae [Sakurai 1980]
- two electrophoretically distinct enzyme forms: alpha and beta; Pseudomonas aeruginosa [Delisle 1972]
- type I arylsulfatase; Chlamydomonas reinhardtii [Lien 1975]
- var. fermentarious; Aspergillus niger [Sakurai 1980]
- women at 41 and 42 weeks of gestation; Homo sapiens [Baldoni 2007]
- A0A0H3WG62; Flammeovirga pacifica [Gao 2015]
- A0A3R5WSX8; Marinomonas sp. FW-1 [Wang 2015]
- ARSA (P15289); Homo sapiens [Morena 2014, Virgens 2014]
- ARSB (P15848); Homo sapiens [Yoo 2013]
- Arsg (Q3TYD4); Mus musculus [Kowalewski 2014]
- ARSK (Q6UWY0); Homo sapiens [Wiegmann 2013]
- atsA (J9QWA6) (soil isolate); Rhodococcus sp., Rhodococcus sp. 2(2012) [Cregut 2013]
- atsA (J9QXV9) (soil isolate); Microbacterium sp., Microbacterium sp. 3(2012) [Cregut 2013]
- atsA (P28607); Pseudoalteromonas carrageenovora [Zhu 2018, Xiao 2017, Zhu 2017]
- atsA (P51691); Pseudomonas aeruginosa, Pseudomonas aeruginosa DSM 22644 [Boltes 2001, Marino 2013, Stevenson 2015]
- J9QRU6 (soil isolate); Streptomyces sp., Streptomyces sp. 1(2012) [Cregut 2013]
- K9NCQ5; Pseudomonas sp. UW4 [Van Loo 2019]
- TM_1703 (Q9X229); Thermotoga maritima, Thermotoga maritima DSM 3109 [Lee 2013]

Natural substrates and products:
- ASG does not undergo lysosomal processing; Homo sapiens [Frese 2008]
- AtsBCA is controlled by CysB protein (a LysR-type transcriptional activator) in Pseudomonas aeruginosa; Pseudomonas aeruginosa [Hummerjohann 2000]
- enzyme is able to disperse the cumulus matrix of expanded cumulus oocyte complexes, this dispersion action is not associated with desulfation activity; Mus musculus [Wu 2007]
- enzyme might be of physiological significance in the deconjugation of the catecholamine sulfate isomers; Homo sapiens [Strobel 1990]
- agar + H2O -> ?; Sphingomonas sp. [Kim 2004]
- p-cresol sulfate + H2O -> p-cresol + sulfate; Kluyveromyces lactis [Stressler 2018]

Substrates and products:
- activity is dependent on residue cysteine80, which undergoes conversion to formylglycine. No substrate: 4-methylumbelliferyl sulfate; Homo sapiens [Wiegmann 2013]
- no substrate: 5-bromo-4-chloro-3-indolyl sulfate, phenolphthalein disulfate, galactose 6-sulfate; Citrobacter braakii [Miura 2006]
- the mechanism for S-O-bridge bond fission shifts, with decreasing leaving group ability, from charge compensation via Lewis acid interactions toward direct proton donation. The transition state for enzyme-catalyzed sulfate monoester hydrolysis has a significantly more associative character compared to the uncatalyzed reaction; Pseudomonas sp. UW4 [Van Loo 2019]
- 2'',3''-di-O-acetyletoposide 4'-sulfate + H2O -> 2'',3''-di-O-acetyletoposide + sulfate; Streptomyces griseorubiginosus, Streptomyces sp. [Ueki 1995a, Ueki 1995b]
- 2-(1-hydroxypenta-2,4-dien-2-yl)-4-methoxyphenol sulfate -> 2-(1-hydroxypenta-2,4-dien-2-yl)-4-methoxyphenol + sulfate (75.3% hydrolysis by arylsulfatase ASPC); Helix pomatia [Jain 2021]
- 2-aminophenol sulfate + H2O -> 2-aminophenol + sulfate (less than 20% hydrolysis by arylsulfatase ASPC, nohydrolysis by arylsulfatase Hp-AS); Helix pomatia [Jain 2021]
- 2-biphenylol sulfate + H2O -> 2-biphenylol + sulfate (37.9% hydrolysis by arylsulfatase ASPC); Helix pomatia [Jain 2021]
- 2-carboxyphenyl sulfate + H2O -> 2-carboxyphenol + sulfate; Aspergillus oryzae [Sampson 1975]
- 2-chloro-4-nitrophenyl sulfate + H2O -> sulfate + 2-chloro-4-nitrophenol; Aspergillus oryzae [Sampson 1975]
- 2-fluoro-4-nitrophenyl sulfate + H2O -> 2-fluoro-4-nitrophenol + sulfate; Pseudomonas sp. UW4 [Van Loo 2019]
- 2-hydroxy-4-nitrophenyl sulfate + H2O -> 2-hydroxy-4-nitrophenol + sulfate; Haliotis iris [Clark 1988]
- 2-hydroxy-5-nitrophenyl sulfate + H2O -> 2-hydroxy-5-nitrophenol + sulfate; Ovis aries, Haliotis iris, Gallus gallus [Collett 1980, Clark 1988, Droba 1983]
- 2-methyl-4-nitrophenyl sulfate + H2O -> 2-methyl-4-nitrophenol + sulfate; Pseudomonas aeruginosa [Hanson 2006]
- 2-nitrophenyl sulfate + H2O -> 2-nitrophenol + sulfate; Aspergillus oryzae, Klebsiella aerogenes, Klebsiella aerogenes W70, Serratia marcescens [Sampson 1975, Rasburn 1973, Okamura 1976, Murooka 1980]
- 2-tert-butylhydroquinone sulfate + H2O -> 2-tert-butylhydroquinone + sulfate (88.6% hydrolysis by arylsulfatase ASPC); Helix pomatia [Jain 2021]
- 3,4-dimethylphenyl sulfate + H2O -> 3,4-dimethylphenol + sulfate; Pseudomonas sp. UW4 [Van Loo 2019]
- 3,4-dinitrophenyl sulfate + H2O -> 3,4-dinitrophenol + sulfate; Pseudomonas sp. UW4 [Van Loo 2019]
- 3-bromophenyl sulfate + H2O -> 3-bromophenol + sulfate; Pseudomonas sp. UW4 [Van Loo 2019]
- 3-carboxyphenyl sulfate + H2O -> 3-carboxyphenol + sulfate (weak activity); Klebsiella aerogenes, Klebsiella aerogenes W70 [Okamura 1976]
- 3-chlorophenyl sulfate + H2O -> 3-chlorophenol + sulfate; Pseudomonas sp. UW4 [Van Loo 2019]
- 3-cyanophenyl sulfate + H2O -> 3-cyanophenol + sulfate; Pseudomonas sp. UW4 [Van Loo 2019]
- 3-fluoro-4-nitrophenyl sulfate + H2O -> 3-fluoro-4-nitrophenol + sulfate; Pseudomonas sp. UW4 [Van Loo 2019]
- 3-hydroxy-2-methyl-4-pyrone sulfate -> 3-hydroxy-2-methyl-4-pyrone + sulfate (34.6% hydrolysis by arylsulfatase ASPC); Helix pomatia [Jain 2021]
- 3-hydroxy-5-methylphenyl sulfate + H2O -> 3-hydroxy-5-methylphenyl + sulfate (93.5% hydrolysis by arylsulfatase ASPC); Helix pomatia [Jain 2021]
- 3-indoxyl sulfate + H2O -> 1H-indol-3-ol + sulfate (6.4% of the activity with 4-nitrophenyl sulfate); Citrobacter braakii [Miura 2006]
- 3-methoxy-4-hydroxyphenylglycol sulfate + H2O -> 3-methoxy-4-hydroxyphenylglycol + sulfate (84.3% hydrolysis by arylsulfatase ASPC); Helix pomatia [Jain 2021]
- 3-methoxyphenol sulfate + H2O -> 3-methoxyphenol + sulfate (96.6% hydrolysis by arylsulfatase ASPC); Helix pomatia [Jain 2021]
- 3-nitrophenyl sulfate + H2O -> 3-nitrophenol + sulfate; Klebsiella aerogenes, Klebsiella aerogenes W70, Pseudomonas sp. UW4 [Okamura 1976, Van Loo 2019]
- 4-(3-hydroxyphenyl)-4-oxobut-2-enoic acid sulfate -> 4-(3-hydroxyphenyl)-4-oxobut-2-enoic acid + sulfate (39.0% hydrolysis by arylsulfatase ASPC); Helix pomatia [Jain 2021]
- 4-acetylphenyl sulfate + H2O -> 4-acetylphenol + sulfate; Streptomyces griseorubiginosus, Streptomyces griseorubiginosus S980-14, Carpodesmia tamariscifolia, Streptomyces sp., Streptomyces sp. T109-3 [Ueki 1995a, Knoess 1993, Ueki 1995b]
- 4-aminophenol sulfate + H2O -> 4-aminophenol + sulfate (5% hydrolysis by arylsulfatase ASPC, 23.3% hydrolysis by arylsulfatase Hp-AS); Helix pomatia [Jain 2021]
- 4-chlorophenyl sulfate + H2O -> 4-chlorophenol + sulfate; Pseudomonas sp. UW4 [Van Loo 2019]
- 4-ethylphenyl sulfate + H2O -> 4-ethylphenol + sulfate; Helix pomatia [Correia 2019]
- 4-fluorophenyl sulfate + H2O -> 4-fluorophenol + sulfate; Pseudomonas sp. UW4 [Van Loo 2019]
- 4-hydroxy-2-nitrophenyl sulfate + H2O -> 4-hydroxy-2-nitrophenol + sulfate; Haliotis iris [Clark 1988]
- 4-hydroxy-3-methylanisol + H2O -> 4-hydroxy-3-methylanisol + sulfate (82.5% hydrolysis by arylsulfatase ASPC); Helix pomatia [Jain 2021]
- 4-hydroxy-3-nitrophenyl sulfate + H2O -> 4-hydroxy-3-nitrophenol + sulfate; Haliotis iris [Clark 1988]
- 4-hydroxyacetaminophen sulfate + H2O -> 4-hydroxyacetaminophen + sulfate (98.9% hydrolysis by arylsulfatase ASPC); Helix pomatia [Jain 2021]
- 4-methylumbelliferyl sulfate + H2O -> 4-methylumbelliferol + sulfate; Escherichia coli, Rattus norvegicus, Sus scrofa, Escherichia coli BL-21, Homo sapiens [Chen 2005, Nino 2008]
- 4-methylumbelliferyl sulfate + H2O -> 4-methylumbelliferol + sulfate (rather poor substrate); Homo sapiens [Frese 2008]
- 4-methylumbelliferyl sulfate + H2O -> 4-methylumbelliferone + sulfate; Streptomyces griseorubiginosus, Streptomyces griseorubiginosus S980-14, Gallus gallus, Streptomyces sp., Streptomyces sp. T109-3, Pseudomonas aeruginosa, Helix pomatia [Ueki 1995a, Droba 1986, Ueki 1995b, Hanson 2006, Correia 2019]
- 4-methylumbelliferyl sulfate + H2O -> 4-methylumbelliferone + sulfate (100% hydrolysis by arylsulfatase ASPC, 100% hydrolysis by arylsulfatase Hp-AS); Helix pomatia [Jain 2021]
- 4-methylumbelliferylsulfate + H2O -> 4-methylumbelliferol + sulfate; Gallus gallus [Ferrante 2004]
- 4-nitrocatechol sulfate + H2O -> 4-nitrocatechol + sulfate; Pseudomonas aeruginosa, Klebsiella aerogenes, Klebsiella aerogenes W70, Streptomyces griseorubiginosus, Streptomyces griseorubiginosus S980-14, Serratia marcescens, Gallus gallus, Eimeria tenella, Homo sapiens, Carpodesmia tamariscifolia, Sus scrofa, Rattus norvegicus, Streptomyces sp., Streptomyces sp. T109-3, Mus musculus, Capra hircus [Delisle 1972, Okamura 1976, Ueki 1995a, Murooka 1980, Farooqui 1987, Droba 1986, Droba 1983, Shapira 1975, Knoess 1993, Beil 1995, Strobel 1990, Amoscato 1991, Ueki 1995b, Balbaa 2006, Bognar 2006, Chatterjee 2009, Wiegmann 2013]
- 4-nitrocatechol sulfate + H2O -> 4-nitrocatechol + sulfate (77% of the activity with 4-nitrophenyl sulfate); Citrobacter braakii [Miura 2006]
- 4-nitrocatechol sulfate + H2O -> 4-nitrocatechol + sulfate (best substrate); Homo sapiens [Frese 2008]
- 4-nitrocatechol sulfate + H2O -> 4-nitrocatechol + sulfate (the 4-nitrocatechol sulfate substrate is hydrolyzed to a greater extent than the 4-nitrophenyl sulfate substrate); Streptomyces sp., Microbacterium sp., Rhodococcus sp., Microbacterium sp. 3(2012), Streptomyces sp. 1(2012), Rhodococcus sp. 2(2012) [Cregut 2013]
- 4-nitrophenyl phosphate + H2O -> 4-nitrophenol + phosphate; Pseudomonas aeruginosa [Olguin 2008]
- 4-nitrophenyl phosphate + H2O -> 4-nitrophenol + phosphate (the enzyme is able to catalyze the hydrolysis of the original 4-nitrophenyl sulfate substrate and the promiscuous 4-nitrophenyl phosphate. Only some steps of the promiscuous reaction are identical to those in the native process. Differences concern mainly the last step in which the His115 residue acts as a general base to accept the proton by the O atom of the FGly51 in the 4-nitrophenyl sulfate, whereas in 4-nitrophenyl phosphate, the Asp317 protonated residue works as a general acid to deliver a proton by a water molecule to the oxygen atom of the C-O bond. The rate-determining steps are different in the two reactions, i.e. nucleophile attack vs. nucleophile activation); Pseudomonas aeruginosa [Marino 2013]
- 4-nitrophenyl sulfate + H2O -> 4-nitrophenol + sulfate; Helix pomatia, Aspergillus oryzae, Pseudomonas aeruginosa, Chlamydomonas reinhardtii, Klebsiella aerogenes, Klebsiella aerogenes W70, Streptomyces griseorubiginosus, Streptomyces griseorubiginosus S980-14, Serratia marcescens, Gallus gallus, Eimeria tenella, Ovis aries, Strongylocentrotus intermedius, Hemicentrotus pulcherrimus, Carpodesmia tamariscifolia, Rattus norvegicus, Streptomyces sp., Streptomyces sp. T109-3, Citrobacter braakii, Homo sapiens, Pseudoalteromonas carrageenovora, Thermotoga maritima, Thermotoga maritima DSM 3109, Pseudomonas sp. UW4, Pseudomonas aeruginosa DSM 22644, Marinomonas sp. FW-1, Flammeovirga pacifica [Toennes 1999, Sampson 1975, Delisle 1972, Lien 1975, Okamura 1976, De Hostos 1988, Ueki 1995a, Murooka 1980, Roy 1987, Farooqui 1987, Collett 1980, Moriya 1980, Sasaki 1987, Droba 1986, Knoess 1993, Amoscato 1991, Ueki 1995b, Hanson 2006, Miura 2006, Olguin 2008, Frese 2008, Stawoska 2010, Kim 2011, Wiegmann 2013, Lee 2013]
- 4-nitrophenyl sulfate + H2O -> 4-nitrophenol + sulfate; further papers [Van Loo 2019, Stevenson 2015, Xiao 2017, Zhu 2017, Wang 2015, Gao 2015]
- 4-nitrophenyl sulfate + H2O -> 4-nitrophenol + sulfate (the 4-nitrocatechol sulfate substrate is hydrolyzed to a greater extent than the 4-nitrophenyl sulfate substrate); Streptomyces sp., Microbacterium sp., Rhodococcus sp., Microbacterium sp. 3(2012), Streptomyces sp. 1(2012), Rhodococcus sp. 2(2012) [Cregut 2013]
- 4-nitrophenyl sulfate + H2O -> 4-nitrophenol + sulfate (the enzyme is able to catalyze the hydrolysis of the original 4-nitrophenyl sulfate substrate and the promiscuous 4-nitrophenyl phosphate. Only some steps of the promiscuous reaction are identical to those in the native process. Differences concern mainly the last step in which the His115 residue acts as a general base to accept the proton by the O atom of the FGly51 in the 4-nitrophenyl sulfate, whereas in 4-nitrophenyl phosphate, the Asp317 protonated residue works as a general acid to deliver a proton by a water molecule to the oxygen atom of the C-O bond. The rate-determining steps are different in the two reactions, i.e. nucleophile attack vs. nucleophile activation); Pseudomonas aeruginosa [Marino 2013]
- 5,6-dihydroxycyclohexa-1,3-dien-1-yl sulfate -> 5,6-dihydroxycyclohexa-1,3-dien-1-ol + sulfate (99.7% hydrolysis by arylsulfatase ASPC); Helix pomatia [Jain 2021]
- 5-methylcytosine sulfate + H2O -> 5-methylcytosine + sulfate (92.8% hydrolysis by arylsulfatase ASPC); Helix pomatia [Jain 2021]
- 6-benzoyl-2-naphthyl sulfate + H2O -> 6-benzoyl-2-naphthol + sulfate; Carpodesmia tamariscifolia [Knoess 1993]
- 6-hydroxycyclohexa-1,3-dien-yl sulfate -> 6-hydroxycyclohexa-1,3-dien-ol + sulfate (92.0% hydrolysis by arylsulfatase ASPC); Helix pomatia [Jain 2021]
- agar + H2O -> ? (sulfate content of agar is diminished to 40% after a 12 h treatment); Thermotoga maritima, Thermotoga maritima DSM 3109 [Lee 2013]
- agar + H2O -> desulfated agar + sulfate; Marinomonas sp. FW-1 [Wang 2015]
- androsterone 3-sulfate + H2O -> androsterone + sulfate (reaction of EC 3.1.6.2); Pseudomonas aeruginosa, Pseudomonas aeruginosa DSM 22644 [Stevenson 2015]
- androsterone sulfate + H2O -> androsterone + sulfate; Streptomyces griseorubiginosus [Ueki 1995a]
- apigenin-7,4'-disulfate + H2O -> sulfate + ?; Carpodesmia tamariscifolia [Knoess 1993]
- ascorbic acid 2-sulfate + H2O -> ascorbic acid + sulfate; Gallus gallus, Eimeria tenella, Strongylocentrotus intermedius [Farooqui 1987, Moriya 1980, Droba 1986]
- ascorbic acid-2-sulfate -> ascorbic acid + sulfate (91.3% hydrolysis by arylsulfatase ASPC); Helix pomatia [Jain 2021]
- benzyloxycarbonyl-L-Phe-L-Tyr-O-sulfate methyl ester + H2O -> benzyloxycarbonyl-L-Phe-L-Tyr + methylsulfate; Aspergillus oryzae [Sampson 1975]
- boldenone 17-sulfate + H2O -> boldenone + sulfate; Pseudomonas aeruginosa [Stevenson 2015]
- cerebroside 3-sulfate + H2O -> ?; Gallus gallus [Farooqui 1987]
- cerebroside 3-sulfate + H2O -> cerebroside + sulfate; Gallus gallus [Farooqui 1987]
- chondroitin sulfate C + H2O -> chondroitin + sulfate; Streptomyces griseorubiginosus, Streptomyces sp., Streptomyces sp. T109-3 [Ueki 1995a, Ueki 1995b]
- D-mannose-6-sulfate + H2O -> D-mannose + sulfate (42% hydrolysis by arylsulfatase ASPC, less than 20% hydrolysis by arylsulfatase Hp-AS); Helix pomatia [Jain 2021]
- dehydroepiandrosterone 3-sulfate + H2O -> dehydroepiandrosterone + sulfate (reaction of EC 3.1.6.2); Pseudomonas aeruginosa, Pseudomonas aeruginosa DSM 22644 [Stevenson 2015]
- dihydroisoandrosterone-3-sulfate + H2O -> dihydroisoandrosterone + sulfate (no hydrolysis by arylsulfatase ASPC, 38% hydrolysis by arylsulfatase Hp-AS); Helix pomatia [Jain 2021]
- dihydroisoandrosterone-3-sulfate -> dihydroisoandrosterone + sulfate (91.5% hydrolysis by arylsulfatase ASPC); Helix pomatia [Jain 2021]
- dopamine 3-sulfate + H2O -> dopamine + sulfate; Sus scrofa [Strobel 1990]
- dopamine 4-sulfate + H2O -> dopamine + sulfate; Sus scrofa [Strobel 1990]
- epiandrosterone 3-sulfate + H2O -> epiandrosterone + sulfate (reaction of EC 3.1.6.2); Pseudomonas aeruginosa, Pseudomonas aeruginosa DSM 22644 [Stevenson 2015]
- epinephrine 3-sulfate + H2O -> epinephrine + sulfate; Sus scrofa [Strobel 1990]
- epinephrine 4-sulfate + H2O -> epinephrine + sulfate; Sus scrofa [Strobel 1990]
- epitestosterone 17-sulfate + H2O -> epitestosterone + sulfate (reaction of EC 3.1.6.2); Pseudomonas aeruginosa [Stevenson 2015]
- estrone 3-sulfate + H2O -> estrone + sulfate; Helix pomatia [Correia 2019]

References:
[Toennes 1999] Toennes, S.W.; Maurer, H.H. Efficient cleavage of conjugates of drugs or poisons by immobilized beta-glucuronidase and arylsulfatase in columns (1999), Clin. Chem., 45, 2173-2182.
[Sampson 1975] Sampson, E.J.; Vergara, E.V.; Fedor, J.M.; Funk, M.O.; Benkovic, S.J. On the physical properties and mechanism of action of arylsulfate sulfohydrolase II from Aspergillus oryzae (1975), Arch. Biochem. Biophys., 169, 372-383.
[Rasburn 1973] Rasburn, M.; Wynn, C.H. Purification and properties of an isoenzyme of arylsulphatase from Aspergillus oryzae (1973), Biochim. Biophys. Acta, 293, 191-196.
[Delisle 1972] Delisle, G.J.; Milazzo, F.H. Characterization of arylsulfatase isoenzymes from Pseudomonas aeruginosa (1972), Can. J. Microbiol., 18, 561-568.
[Lien 1975] Lien, T.; Schreiner, O. Purification of a derepressible arylsulfatase from Chlamydomonas reinhardtii. Properties of the enzyme in intact cells and in purified state (1975), Biochim. Biophys. Acta, 384, 168-179.
[Okamura 1976] Okamura, H.; Yamada, T.; Murooka, Y.; Harada, T. Purification and properties of arylsulfatase of Klebsiella aerogenes. Identity of the enzymes formed by non-repressed and de-repressed synthesis (1976), Agric. Biol. Chem., 40, 2071-2076.
[De Hostos 1988] De Hostos, E.L.; Togasaki, R.K.; Grossman, A. Purification and biosynthesis of a derepressible periplasmic arylsulfatase from Chlamydomonas reinhardtii (1988), J. Cell Biol., 106, 29-37.
[Ueki 1995a] Ueki, T.; Sawada, Y.; Fukagawa, Y.; Oki, T. Arylsulfatase from Streptomyces griseorubiginosus S980-14 (1995), Biosci. Biotechnol. Biochem., 59, 1062-1068.
[Murooka 1980] Murooka, Y.; Yim, M.H.; Harada, T. Formation and purification of Serratia marcescens arylsulfatase (1980), Appl. Environ. Microbiol., 39, 812-817.
[Sakurai 1980] Sakurai, Y.; Isobe, K.; Shiota, H. Partial purification and some properties of an alkaline arylsulfatase produced by Aspergilllus fungi (1980), Agric. Biol. Chem., 44, 1-7.
[Roy 1987] Roy, A.B. Sulfatases from Helix pomatia (1987), Methods Enzymol., 143, 361-366.
[Farooqui 1987] Farooqui, A.A.; Hanson, W.L. Comparison of arylsulphatases from Eimeria tenella (parasite) and chicken caecum (host) (1987), Biochem. J., 242, 97-102.
[Collett 1980] Collett, R.A. Arylsulphatase activity in liver and gastrointestinal tract of sheep (1980), Biochem. Soc. Trans., 8, 343-344.
[Moriya 1980] Moriya, T.; Hoshi, M. Characterization and partial purification of arylsulfatase from the seminal plasma of the sea urchin, Strongylocentrotus intermedius (1980), Arch. Biochem. Biophys., 201, 216-223.
[Clark 1988] Clark, A.G.; Jowett, D.A. Purification and properties of an arylsulphatase from the digestive gland of Haliotis iris (1988), Comp. Biochem. Physiol. B, 89, 409-417.
[Sasaki 1987] Sasaki, H.; Akasaka, K.; Shimada, H.; Shiroya, T. Purification and characterization of arylsulfatase from sea urchin (Hemicentrotus pulcherrimus) embryos (1987), Comp. Biochem. Physiol. B, 88, 147-152.
[Droba 1986] Droba, M. Comparative studies on arylsulphatases from fowl testes and seminal plasma (1986), Folia Biol. (Krakow), 34, 55-72.
[Droba 1983] Droba, M.; Droba, B. Further studies on arylsulphatase activity from fowl seminal plasma (1983), Folia Biol. (Krakow), 31, 107-117.
[Shapira 1975] Shapira, E.; Nadler, H.L. Purification and some properties of soluble human liver arylsulfatases (1975), Arch. Biochem. Biophys., 170, 179-187.
[Knoess 1993] Knoess, W.; Glombitza, K.W. A phenylsulphatase from the marine brown alga Cystoseira tamariscifolia (1993), Phytochemistry, 32, 1119-1123.
[Beil 1995] Beil, S.; Kehrli, H.; James, P.; Staudenmann, W.; Cook, A.M.; Leisinger, T.; Kertesz, M.A. Purification and characterization of the arylsulfatase synthesized by Pseudomonas aeruginosa PAO during growth in sulfate-free medium and cloning of the arylsulfatase gene (atsA) (1995), Eur. J. Biochem., 229, 385-294.
[Van der Pal 1991] Van der Pal, R.H.M.; Klein, W.; van Golde, L.M.G.; Lopes-Cardozo, M. Developmental profiles of arylsulfatases A and B in rat cerebral cortex and spinal cord (1991), Biochim. Biophys. Acta, 1081, 315-320.
[Strobel 1990] Strobel, G.; Werle, E.; Weicker, H. Isomer specifici kinetics of dopamine beta-hydroxylase and arylsulfatase towards catecholamine sulfates (1990), Biochem. Int., 20, 343-351.
[Amoscato 1991] Amoscato, A.A.; Brumfield, A.M.; Sansoni, S.B.; Herberman, R.B.; Chambers, W.H. Natural killer cell cytolytic granule-associated enzymes. I. Purification, characterization, and analyis of function of an enzyme with sulfatase activity (1991), J. Immunol., 147, 950-958.
[Ueki 1995b] Ueki, T.; Sawada, Y.; Fukagawa, Y.; Oki, T. A new type of Streptomycete arylsulfatase with high affinity to the sulfuryl moiety of the substrate (1995), Biosci. Biotechnol. Biochem., 59, 1069-1075.
[Chen 2005] Chen, W.T.; Liu, M.C.; Yang, Y.S. Fluorometric assay for alcohol sulfotransferase (2005), Anal. Biochem., 339, 54-60.
[Hummerjohann 2000] Hummerjohann, J.; Laudenbach, S.; Retey, J.; Leisinger, T.; kertesz, M.A. The sulfur-regulated arylsulfatase gene cluster of Pseudomonas aeruginosa, a new member of the cys regulon (2000), J. Bacteriol., 182, 2055-2058.
[Dierks 1998] Dierks, T.; Miech, C.; Hummerjohann, J.; Schmidt, B.; Kertesz, M.A.; von Figura, K. Posttranslational formation of formylglycine in prokaryotic sulfatases by modification of either cysteine or serine (1998), J. Biol. Chem., 273, 25560-25564.
[Boltes 2001] Boltes, I.; Czapinska, H.; Kahnert, A.; von Bulow, R.; Dierks, T.; Schmidt, B.; von Figura, K.; Kertesz, M.A.; Uson, I. 1.3 A structure of arylsulfatase from Pseudomonas aeruginosa establishes the catalytic mechanism of sulfate ester cleavage in the sulfatase family (2001), Structure, 9, 483-491.
[Grace 2006] Grace, P.B.; Teale, P. Purification of the crude solution from Helix pomatia for use as beta-glucuronidase and aryl sulfatase in phytoestrogen assays (2006), J. Chromatogr. B, 832, 158-161.
[Balbaa 2006] Balbaa, M.; Bassiouny, K. In vitro effect of schistosomicidal drugs on hepatic arylsulfatase B from the schistosoma-infected mouse (2006), J. Enzyme Inhib. Med. Chem., 21, 81-85.
[Bognar 2006] Bognar, S.K.; Foretic, B.; Furac, I.; Vukelic, Z.; Grubesic, Z. Kinetics and activity of arylsulfatase A in leukocytes derived from patients with cerebral palsy (2006), Acta Pharm., 56, 95-104.
[Kim 2004] Kim, J.H.; Byun, D.S.; Godber, J.S.; Choi, J.S.; Choi, W.C.; Kim, H.R. Purification and characterization of arylsulfatase from Sphingomonas sp. AS6330 (2004), Appl. Microbiol. Biotechnol., 63, 553-559.
[Kusaikin 2006] Kusaikin, M.I.; Pesentseva, M.S.; Sil'chenko, A.S.; Avilov, S.A.; Sova, V.V.; Zviagintseva, T.N.; Stonik, V.A. [Aryl sulfatase of unusual specificity from the liver of marine mollusk Littorina kurila] (2006), Bioorg. Khim., 32, 71-79.
[Ferrante 2004] Ferrante, P.; Messali, S.; Ballabio, A.; Meroni, G. Identification and biochemical characterization of an avian sulfatase homologous to the human ARSE, the gene for X-linked chondrodysplasia punctata (2004), Gene, 336, 155-161.
[Kilic 2006] Kilic, M.; Lindsay, R.C. Arylsulphatase activity in milk and rennet from different sources (2006), Int. Dairy J., 16, 88-91.
[Lim 2004] Lim, J.M.; Jang, Y.H.; Kim, H.R.; Kim, Y.T.; Choi, T.J.; Kim, J.K.; Nam, S.W. Overexpression of arylsulfatase in E. coli and its application to desulfatation of agar (2004), J. Microbiol. Biotechnol., 14, 777-782.
[Kim 2005] Kim, D.E.; Kim, K.H.; Bae, Y.J.; Lee, J.H.; Jang, Y.H.; Nam, S.W. Purification and characterization of the recombinant arylsulfatase cloned from Pseudoalteromonas carrageenovora (2005), Protein Expr. Purif., 39, 107-115.
[Tokheim 2005] Tokheim, A.M.; Spannaus-Martin, D.J.; Martin, B.L. Evidence for the Cd(2+) activation of the aryl sulfatase from helix pomatia (2005), BioMetals, 18, 537-540.
[Martino 2005] Martino, S.; Consiglio, A.; Cavalieri, C.; Tiribuzi, R.; Costanzi, E.; Severini, G.M.; Emiliani, C.; Bordignon, C.; Orlacchio, A. Expression and purification of a human, soluble arylsulfatase A for Metachromatic Leukodystrophy enzyme replacement therapy (2005), J. Biotechnol., 117, 243-251.
[Matusiewicz 2005] Matusiewicz, M.; Krzystek-Korpacka, M.; Dabrowski, K. Characterization of arylsulfatase activity in brine shrimp, Artemia salina (2005), J. Exp. Mar. Biol. Ecol., 317, 175-187.
[Bhattacharyya 2007] Bhattacharyya, S.; Tobacman, J.K. Steroid sulfatase, arylsulfatases A and B, galactose-6-sulfatase, and iduronate sulfatase in mammary cells and effects of sulfated and non-sulfated estrogens on sulfatase activity (2007), J. Steroid Biochem. Mol. Biol., 103, 20-34.
[Jean 2006] Jean, S.; Kasinathan, C.; Buyske, S.; Manowitz, P. Ethanol decreases rat hepatic arylsulfatase A activity levels (2006), Alcohol. Clin. Exp. Res., 30, 1950-1955.
[Droba 2007] Droba, M.; Jozefczyk, R.; Droba, B.; Witkowski, A. Changes in the activity of soluble arylsulphatase during the post-hatch development and regression after light reduction of Japanese quail testes and epididymides (2007), Anim. Reprod. Sci., 97, 103-113.
[Hanson 2006] Hanson, S.R.; Whalen, L.J.; Wong, C.H. Synthesis and evaluation of general mechanism-based inhibitors of sulfatases based on (difluoro)methyl phenyl sulfate and cyclic phenyl sulfamate motifs (2006), Bioorg. Med. Chem., 14, 8386-8395.
[Miura 2006] Miura, T.; Okamoto, K.; Yanase, H. Characterization of arylsulfatase formed by derepressed synthesis in Citrobacter braakii (2006), Biosci. Biotechnol. Biochem., 70, 1509-1512.
[Baldoni 2007] Baldoni, E.; Traini, E.; Tomassoni, D.; Indraccolo, U.; Indraccolo, S.R.; Vitaioli, L. Biochemical determinations of arylsulphatase A activity and sulphatide concentrations in decidua of women at 41 and 42 weeks of gestation (2007), Eur. J. Obstet. Gynecol. Reprod. Biol., 134, 24-28.
[Wu 2007] Wu, A.; Anupriwan, A.; Iamsaard, S.; Chakrabandhu, K.; Santos, D.C.; Rupar, T.; Tsang, B.K.; Carmona, E.; Tanphaichitr, N. Sperm surface arylsulfatase A can disperse the cumulus matrix of cumulus oocyte complexes (2007), J. Cell. Physiol., 213, 201-211.
[Adade 2007] Adade, C.M.; de Castro, S.L.; Soares, M.J. Ultrastructural localization of Trypanosoma cruzi lysosomes by aryl sulphatase cytochemistry (2007), Micron, 38, 252-256.
[Nino 2008] Nino, M.; Matos-Miranda, C.; Maeda, M.; Chen, L.; Allanson, J.; Armour, C.; Greene, C.; Kamaluddeen, M.; Rita, D.; Medne, L.; Zackai, E.; Mansour, S.; Superti-Furga, A.; Lewanda, A.; Bober, M.; Rosenbaum, K.; Braverman, N. Clinical and molecular analysis of arylsulfatase E in patients with brachytelephalangic chondrodysplasia punctata (2008), Am. J. Med. Genet. A, 146A, 997-1008.
[Olguin 2008] Olguin, L.F.; Askew, S.E.; ODonoghue, A.C.; Hollfelder, F. Efficient catalytic promiscuity in an enzyme superfamily: An arylsulfatase shows a rate acceleration of 10(13) for phosphate monoester hydrolysis (2008), J. Am. Chem. Soc., 130, 16547-16555.
[Frese 2008] Frese, M.A.; Schulz, S.; Dierks, T. Arylsulfatase G, a novel lysosomal sulfatase (2008), J. Biol. Chem., 283, 11388-11395.
[Chatterjee 2009] Chatterjee, M.; Das, P.; Mazumder, A.; Nagdas, S.K.; Sen, P.C. Localization and expression of a 70 kDa protein in goat spermatozoa having Na(+),K (+)-ATPase inhibitory and arylsulphatase A activities (2009), Mol. Cell. Biochem., 321, 85-94.
[Miksits 2010] Miksits, M.; Wlcek, K.; Svoboda, M.; Thalhammer, T.; Ellinger, I.; Stefanzl, G.; Falany, C.N.; Szekeres, T.; Jaeger, W. Expression of sulfotransferases and sulfatases in human breast cancer: impact on resveratrol metabolism (2010), Cancer Lett., 289, 237-245.
[Colle 2010] Colle, M.A.; Piguet, F.; Bertrand, L.; Raoul, S.; Bieche, I.; Dubreil, L.; Sloothaak, D.; Bouquet, C.; Moullier, P.; Aubourg, P.; Cherel, Y.; Cartier, N.; Sevin, C. Efficient intracerebral delivery of AAV5 vector encoding human ARSA in non-human primate (2010), Hum. Mol. Genet., 19, 147-158.
[Dorboz 2009] Dorboz, I.; Eymard-Pierre, E.; Kefi, R.; Abdelhak, S.; Miladi, N.; Boespflug-Tanguy, O.; Boespflug-Tanguy, O. Identification of a new arylsulfatase A (ARSA) gene mutation in Tunisian patients with metachromatic leukodystrophy (MLD) (2009), J. Neurol. Sci., 287, 278-280.
[Indraccolo 2009] Indraccolo, U.; Traini, E.; Baldoni, E.; Indraccolo, S.R.; Vitaioli, L. Arylsulphatase A activity and sulphatide concentration in placenta, membranes and cord after delivery (2009), J. Perinat. Med., 37, 497-502.
[Mitsunaga-Nakatsubo 2009] Mitsunaga-Nakatsubo, K.; Kusunoki, S.; Kawakami, H.; Akasaka, K.; Akimoto, Y. Cell-surface arylsulfatase A and B on sinusoidal endothelial cells, hepatocytes, and Kupffer cells in mammalian livers (2009), Med. Mol. Morphol., 42, 63-69.
[Stawoska 2010] Stawoska, I.; Gawda, S.; Bielak-Lakomska, M.; Brindell, M.; Lewinski, K.; Laidler, P.; Stochel, G. Mechanistic studies of the hydrolysis of p-nitrophenyl sulfate catalyzed by arylsulfatase from Helix pomatia (2010), J. Coord. Chem., 63, 2472-2487.
[Kim 2011] Kim, M.; Kim, J.; Nam, S. Constitutive overexpression of Pseudoalteromonas carrageenovora arylsulfatase in E. coli fed-batch culture (2011), Korean J. Chem. Engin., 28, 1101-1104.
[Morena 2014] Morena, F.; di Girolamo, I.; Emiliani, C.; Gritti, A.; Biffi, A.; Martino, S. A new analytical bench assay for the determination of arylsulfatase A activity toward galactosyl-3-sulfate ceramide: implication for metachromatic leukodystrophy diagnosis (2014), Anal. Chem., 86, 473-481.
[Marino 2013] Marino, T.; Russo, N.; Toscano, M. Catalytic mechanism of the arylsulfatase promiscuous enzyme from Pseudomonas aeruginosa (2013), Chemistry, 19, 2185-2192.
[Wiegmann 2013] Wiegmann, E.M.; Westendorf, E.; Kalus, I.; Pringle, T.H.; Luebke, T.; Dierks, T. Arylsulfatase K, a novel lysosomal sulfatase (2013), J. Biol. Chem., 288, 30019-30028.
[Kowalewski 2014] Kowalewski, B.; Luebke, T.; Kollmann, K.; Braulke, T.; Reinheckel, T.; Dierks, T.; Damme, M. Molecular Characterization of arylsulfatase G: expression, processing, glycosylation, transport and activity (2014), J. Biol. Chem., 289, 27992-28005.
[Virgens 2014] Virgens, M.Y.; Pol-Fachin, L.; Verli, H.; Saraiva-Pereira, M.L. Effects of glycosylation and pH conditions in the dynamics of human arylsulfatase A (2014), J. Biomol. Struct. Dyn., 32, 567-579.
[Cregut 2013] Cregut, M.; Piutti, S.; Slezack-Deschaumes, S.; Benizri, E. Compartmentalization and regulation of arylsulfatase activities in Streptomyces sp., Microbacterium sp. and Rhodococcus sp. soil isolates in response to inorganic sulfate limitation (2013), Microbiol. Res., 168, 12-21.
[Yoo 2013] Yoo, M.; Khaled, M.; Gibbs, K.M.; Kim, J.; Kowalewski, B.; Dierks, T.; Schachner, M. Arylsulfatase B improves locomotor function after mouse spinal cord injury (2013), PLoS ONE, 8, e57415.
[Lee 2013] Lee, D.; Shin, J.; Jeon, M.; Lee, S. Heterologous expression and characterization of a recombinant thermophilic arylsulfatase from Thermotoga maritima (2013), Biotechnol. Bioprocess Eng., 18, 897-902 .
[Yuan 2016] Yuan, M.; Yang, X.; Li, Y.; Liu, H.; Pu, J.; Zhan, C.G.; Liao, F. Facile alkaline lysis of Escherichia coli cells in high-throughput mode for screening enzyme mutants arylsulfatase as an example (2016), Appl. Biochem. Biotechnol., 179, 545-557 .
[Stressler 2018] Stressler, T.; Reichenberger, K.; Glueck, C.; Leptihn, S.; Pfannstiel, J.; Swietalski, P.; Kuhn, A.; Seitl, I.; Fischer, L. A natural variant of arylsulfatase from Kluyveromyces lactis shows no formylglycine modification and has no enzyme activity (2018), Appl. Microbiol. Biotechnol., 102, 2709-2721 .
[Van Loo 2019] Van Loo, B.; Berry, R.; Boonyuen, U.; Mohamed, M.; Golicnik, M.; Hengge, A.; Hollfelder, F. Transition-state interactions in a promiscuous enzyme sulfate and phosphate monoester hydrolysis by Pseudomonas aeruginosa arylsulfatase (2019), Biochemistry, 58, 1363-1378 .
[Correia 2019] Correia, M.; Ballet, C.; Meistermann, H.; Conway, L.; Globisch, D. Comprehensive kinetic and substrate specificity analysis of an arylsulfatase from Helix pomatia using mass spectrometry (2019), Bioorg. Med. Chem., 27, 955-962 .
[Stevenson 2015] Stevenson, B.J.; Waller, C.C.; Ma, P.; Li, K.; Cawley, A.T.; Ollis, D.L.; McLeod, M.D. Pseudomonas aeruginosa arylsulfatase a purified enzyme for the mild hydrolysis of steroid sulfates (2015), Drug Test. Anal., 7, 903-911 .
[Chen 2019] Chen, H.; Liu, J.; Li, D.; Xiao, K.; Wang, K. Controls on soil arylsulfatase activity at a regional scale (2019), Eur. J. Soil Biol., 90, 9-14 .
[Zhu 2018] Zhu, Y.; Qiao, C.; Li, H.; Li, L.; Xiao, A.; Ni, H.; Jiang, Z. Improvement thermostability of Pseudoalteromonas carrageenovora arylsulfatase by rational design (2018), Int. J. Biol. Macromol., 108, 953-959 .
[Xiao 2017] Xiao, Q.; Yin, Q.; Ni, H.; Cai, H.; Wu, C.; Xiao, A. Characterization and immobilization of arylsulfatase on modified magnetic nanoparticles for desulfation of agar (2017), Int. J. Biol. Macromol., 94, 576-584 .
[Zhu 2017] Zhu, Y.; Liu, H.; Qiao, C.; Li, L.; Jiang, Z.; Xiao, A.; Ni, H. Characterization of an arylsulfatase from a mutant library of Pseudoalteromonas carrageenovora arylsulfatase (2017), Int. J. Biol. Macromol., 96, 370-376 .
[Wang 2015] Wang, X.; Duan, D.; Xu, J.; Gao, X.; Fu, X. Characterization of a novel alkaline arylsulfatase from Marinomonas sp. FW-1 and its application in the desulfation of red seaweed agar (2015), J. Ind. Microbiol. Biotechnol., 42, 1353-1362 .
[Gao 2015] Gao, C.; Jin, M.; Yi, Z.; Zeng, R. Characterization of a recombinant thermostable arylsulfatase from deep-sea bacterium Flammeovirga pacifica (2015), J. Microbiol. Biotechnol., 25, 1894-1901 .
[Jain 2021] Jain, A.; Correia, M.S.P.; Meistermann, H.; Vujasinovic, M.; Loehr, J.M.; Globisch, D. Comparison of two arylsulfatases for targeted mass spectrometric analysis of microbiota-derived metabolites (2021), J. Pharm. Biomed. Anal., 195, 113818.